A compound

[Properties]
  Formula: C24H32O8
  Exact mass: 448.2097
  Mol weight: 448.50

[Reactions]
  UDP-N-acetyl-alpha-D-glucosamine + this compound <=> UDP + 17alpha-(N-Acetyl-D-glucosaminyl)-estradiol 3-D-glucuronoside (R04451, EC 2.4.1.39)

[Classification]
  Lipids > ST  Sterol lipids > ST02 Steroids > ST0201 C18 steroids (estrogens) and derivatives
  Lipids > ST  Sterol lipids > ST05 Steroid conjugates > ST0501 Glucuronides

The compound described above: Estradiol-17alpha 3-D-glucuronoside
KEGG compound C04300

[Cross-references]
  PubChem: 6959
  ChEBI: 15822 182617
  LIPIDMAPS: LMST05010026
  NIKKAJI: J2.749.651B
